Gusperimus (INN)
KEGG drug D08032
Also called: 15-Deoxyspergualin

[Properties]
Formula: C17H37N7O3
Exact mass: 387.2958
Mol weight: 387.52

[Efficacy]
Immunosuppressant

[Classification]
Anatomical Therapeutic Chemical (ATC) classification > L ANTINEOPLASTIC AND IMMUNOMODULATING AGENTS > L04 IMMUNOSUPPRESSANTS > L04A IMMUNOSUPPRESSANTS > L04AA Selective immunosuppressants > L04AA19 Gusperimus

[Comment]
Spergualin analog
ATC code: L04AA19
Chemical structure group: DG00740
Product (DG00740): D01566<JP>

[Cross-references]
CAS: 104317-84-2
PubChem: 96024725
LigandBox: D08032
NIKKAJI: J263.265I
